tariquidar
Homo sapiens, Comparative Toxicogenomics Database, MeSH C402343

Tariquidar results in decreased activity of protein:
- ABCB1 (PMID 15494300)

Interactions in context:
- tariquidar inhibits the reaction [ABCB1 protein results in increased susceptibility to NSC73306] (PMID 21721528)
- tariquidar inhibits the reaction [ABCB1 protein results in increased transport of Fentanyl] (PMID 29669042)
